Pathway figure: Emerging agents that target signaling pathways to eradicate colorectal cancer stem cells
Paper: Emerging agents that target signaling pathways to eradicate colorectal cancer stem cells. Valdenizia R. Silva, et al. Cancer Commun (Lond). 2021 Dec;41(12):1275-1313. PMC8696218, F6
Text mining of the figure suggests these Homo sapiens genes: APOA5, CPT2, MMP1
Text mining of the figure suggests these Mus musculus genes: ac, Apoa5, Cpt2

Caption: The PPAR signaling pathway. This signaling pathway begins through the interaction of a ligand with a GPCR, which triggers a series of signal conductions passed by AC, cAMP, and PKA until culminating in the activation and translocation of PPARα to the nucleus to modulate the expression of target genes. Abbreviations: AC, adenylyl cyclase; ACBP, acyl‐CoA‐binding protein; APO‐A5, apolipoprotein A5; cAMP, cyclic adenosine monophosphate; CPT‐2, carnitine palmitoyltransferase 2; GPCR, G protein‐coupled receptor; MMP1, matrix metalloproteinase 1; PGAR, PPAR gamma angiopoietin‐related gene; PKA protein kinase A; PPAR, peroxisome proliferator‐activated receptor; RXR, retinoid X receptor
